Compound: tRNA 7-aminomethyl-7-carbaguanine
KEGG compound C20446
Also called: tRNA preQ1; 7-Aminomethyl-7-carbaguanine in tRNA

[Properties]
* Formula: C12H18N5O8P(C5H8O6PR)n(C5H8O6PR)n

[Reactions]
* tRNA guanine + 7-Aminomethyl-7-carbaguanine <=> tRNA 7-aminomethyl-7-carbaguanine + Guanine (R10209, EC 2.4.2.29)
* S-Adenosyl-L-methionine + tRNA 7-aminomethyl-7-carbaguanine <=> L-Methionine + Adenine + Epoxyqueuosine in tRNA (R10220, EC 2.4.99.17)

[Comment]
* Generic compound in reaction hierarchy

[Cross-references]
* PubChem: 163312183
